Regulon: MocR regulon
Organism: Rhizobium leguminosarum bv. viciae 3841
Source: RegPrecise 3
Regulator type: Transcription factor
Size: 4 genes in 2 operons
Method: comparative genomics reconstruction; positions are relative to the first gene's start codon
Biological process: Rhizopine catabolism
Effector: rhizopine
Regulator family: LacI
Regulator locus tag: pRL110623
Regulog: MocR - Rhizobiales

Regulated operons:
- mocD-mocE-mocF. Sites: CCTGATGGATTCAATCATG at -124 (score 4.9); TTTGATAGATTATATCAAG at -82 (score 6). Genes: mocD (pRL110622): putative hydrocarbon oxygenase MocD; mocE (pRL110621): putative Rieske-like ferredoxin MocE; mocF (pRL110620): putative ferredoxin reductase protein MocF.
- mocR. Sites: CTTGATATAATCTATCAAA at -68 (score 6); CATGATTGAATCCATCAGG at -26 (score 4.9). Genes: mocR (pRL110623): Transcriptional regulator, LacI family.
